Possible Homo sapiens genes, matched automatically to the figure's text: CUX1

Caption: The non-mevalonate pathway is the exclusive route to isoprenoid biosynthesis in eubacteria and the malaria parasite, P. falciparum. This pathway generates the basic isoprenoid building blocks IPP and DMAPP, which are elaborated to create diverse downstream products. Cell-permeable alcohol analogs of phosphorylated metabolites, such as ME (analog of MEP) and GG-ol (analog of GG-PP) are indicated by dotted arrows. Enzyme names in bold.
Paper: A second target of the antimalarial and antibacterial agent fosmidomycin revealed by cellular metabolic profiling. Baichen Zhang, et al. Biochemistry. ;50(17):3570-3577. PMC3082593, F1
Pathway figure: A second target of the antimalarial and antibacterial agent fosmidomycin revealed by cellular metabolic profiling
